Relations of Homo sapiens RGS11 in INOH, through Pathway Commons
Pathway Commons derived these pairs by rule from the database's reactions. Any PMIDs belong to those reactions, and may not test the pair. Where INOH names a whole class, such as kinases, every member is listed, tested or not.

RGS11 is in a complex with GNAI1 [PMID 14762218]; GNAI2 [PMID 14762218]; GNAQ [PMID 14762218]; GNAS [PMID 14762218].